Pathway figure: Proposed pathway of vinyl acetate degradation in P
Paper: Enzymes involved in vinyl acetate decomposition by Pseudomonas fluorescens PCM 2123 strain. Elżbieta Szczyrba, et al. Folia Microbiol (Praha). 2014;59(2):99-105. PMC3936133, F1

Caption: Proposed pathway of vinyl acetate degradation in P. fluorescens PCM 2123 cells, where: (1) carboxylesterase, (2) tautomerization (chemical process), (3) alcohol dehydrogenase, (4) aldehyde dehydrogenase, (5) acetylo-CoA synthetase, TCA tricarboxylic acid cycle (Nieder et al. , modified)
